Curated chemical-gene interactions, Comparative Toxicogenomics Database
Organism: Mesocricetus auratus

The compound results in increased expression of mRNA:
- PENK, TH (PMID 1717819)

The compound results in decreased expression of protein:
- PENK (PMID 1717819)

Compound: Reserpine (MeSH D012110)
